Reaction: 2 D-Urobilinogen + O2 = 2 D-Urobilin + 2 H2O
Mass and charge balanced.
Compounds:
- D-Urobilinogen (MNXM3249; chebi:4260), C33H42N4O6, charge 0, SMILES C=CC1=C(C)C(CC2=C(C)C(CCC(=O)O)=C(CC3=C(CCC(=O)O)C(C)=C(CC4NC(=O)C(C)=C4CC)N3)N2)NC1=O
- O2 (MNXM735438; chebi:15379), O2, charge 0, SMILES O=O
- D-Urobilin (MNXM740831; chebi:4259), C33H40N4O6, charge 0, SMILES C=CC1=C(C)C(CC2=N/C(=C/C3=C(CCC(=O)O)C(C)=C(CC4NC(=O)C(C)=C4CC)N3)C(CCC(=O)O)=C2C)NC1=O
- H2O (WATER; mnx:WATER), H2O, charge 0, SMILES [H]O[H]

The same reaction in each source database:
- KEGG: 2 D-Urobilinogen + Oxygen <=> 2 D-Urobilin + 2 H2O
- MetaCyc: 2 D-urobilinogen + dioxygen => 2 D-urobilin + 2 H2O
- ModelSEED: O2 + 2 D-Urobilinogen = 2 H2O + 2 D-Urobilin

Names: D-urobilinogen:oxygen oxidoreductase; R00070

Source identifiers: KEGG R00070, MetaCyc RXN-16676, ModelSEED rxn00051
MetaNetX MNXR146839
